A compound

## Properties
- Formula: C25H42N7O18P3S
- Exact mass: 853.1520
- Mol weight: 853.63

## Reactions
- 4-Hydroxybutanoic acid + Acetyl-CoA <=> this compound + Acetate (R05336, EC 2.8.3.-)
- this compound <=> Vinylacetyl-CoA + H2O (R05337)
- 4-Hydroxybutanoic acid + ATP + CoA <=> this compound + AMP + Diphosphate (R09279, EC 6.2.1.40)
- 4-Hydroxybutanoic acid + ATP + CoA <=> this compound + ADP + Orthophosphate (R10758, EC 6.2.1.56)
- this compound <=> Crotonoyl-CoA + H2O (R10782, EC 4.2.1.120)

## Pathways
- Butanoate metabolism (map00650)
- Carbon fixation pathways in prokaryotes (map00720)
- Metabolic pathways (map01100)
- Microbial metabolism in diverse environments (map01120)
- Carbon metabolism (map01200)

## Modules
- Dicarboxylate-hydroxybutyrate cycle (M00374)
- Hydroxypropionate-hydroxybutylate cycle (M00375)

Name of this compound: 4-Hydroxybutyryl-CoA
KEGG compound C11062
Also called: 4-Hydroxybutanoyl-CoA

## Cross-references
- PubChem: 13244
- ChEBI: 28522
- J-GLOBAL: J907.603D
